MNXR202139: reaction in the MetaNetX namespace

Reaction: CMP-N-acetyl-beta-neuraminate [side 1] + AMP [side 2] = CMP-N-acetyl-beta-neuraminate [side 2] + AMP [side 1]
Mass and charge balanced. Transport between compartments.

The same reaction in each source database:
- Rhea 74639: CMP-N-acetyl-beta-neuraminate(in) + AMP(out) = CMP-N-acetyl-beta-neuraminate(out) + AMP(in)
